# C8x-C8y:*-N5x:C8x+C8x-C8x+C8y; C8x-C8y:*-O2x:C8x+C8x-C8x+C8y; C8y-C8y:*-*:C8x+C8y+O1a-C8x+C8y+O5x
KEGG reaction class RC02319 (atom-type changes at the reaction centre, the different atoms and the matched atoms)

## Substrate-product pairs
* 2-Aminophenol / 2-Aminophenoxazin-3-one

## Reactions
* 4 2-Aminophenol + 3 Oxygen <=> 2 2-Aminophenoxazin-3-one + 6 H2O (R00074)

## Pathways
* Tryptophan metabolism (rn00380)
* Metabolic pathways (rn01100)

## Orthologs
* grixazone synthase / o-aminophenol oxidase [EC:1.10.3.15 1.10.3.4] (K20204)
* o-aminophenol oxidase [EC:1.10.3.4] (K20219)
